# tRNA guanosine-2'-O-methyltransferase
KEGG ortholog K15333
Symbol: TRM3, TARBP1
EC: 2.1.1.34

[Functional classification]
KEGG Orthology (KO) > Brite Hierarchies > Protein families: genetic information processing > Transfer RNA biogenesis
KEGG Orthology (KO) > Brite Hierarchies > Protein families: genetic information processing > Chromosome and associated proteins
Enzymes > 2. Transferases > 2.1  Transferring one-carbon groups > 2.1.1  Methyltransferases > 2.1.1.34  tRNA (guanosine18-2'-O)-methyltransferase
Transfer RNA biogenesis > Eukaryotic type > tRNA modification factors > Methyltransferases
Chromosome and associated proteins > Eukaryotic type > Gene silencing > RISC (RNA-induced silencing complex)

[Genes in model organisms]
Homo sapiens (human): TARBP1
Mus musculus (house mouse): Tarbp1
Drosophila melanogaster (fruit fly): CG18596
Caenorhabditis elegans (nematode): T14B4.1
Saccharomyces cerevisiae (budding yeast): TRM3
Arabidopsis thaliana (thale cress): AT4G17610
Rattus norvegicus (rat): Tarbp1
Danio rerio (zebrafish): tarbp1
Oryza sativa japonica (Japanese rice): 4331280

[Cross-references]
COG: COG0566
GO: 0009020

[References]
Cavaille J et al. The yeast Saccharomyces cerevisiae YDL112w ORF encodes the putative 2'-O-ribose methyltransferase catalyzing the formation of Gm18 in tRNAs. RNA 5:66-81 (1999) PMID:9917067
Wu-Baer F et al. The cellular factor TRP-185 regulates RNA polymerase II binding to HIV-1 TAR RNA. EMBO J 14:5995-6009 (1995) PMID:8846792
